Pathway figure: PI3K-AKT signaling pathway
Paper: A network pharmacology approach to determine the underlying mechanisms of action of Yishen Tongluo formula for the treatment of oligoasthenozoospermia. Yangdi Chen, et al. PLoS One. 2021;16(6):e0252906. PMC8216565, F8
Automatic matches of the figure's words to Homo sapiens gene names (unchecked): SYK, CD19, GRB2, REL, PTEN, TSC2, BAD, MDM2, RHEB, RBL2, MEI1, EIF4B
Automatic matches of the figure's words to Mus musculus gene names (unchecked): Syk, Cd19, Grb2, Rel, Pten, Tsc2, tp, Bad, tor, Mdm2, Rheb, Rbl2, Bel, Mei1, Eif4b

Caption: The red rectangle represents the targets related to the core component-target-pathway network.
